Source: MiMeDB, the Microbial Metabolites Database

## Reactions (main precursor => main product)
S-Adenosylmethionine => S-Adenosylhomocysteine; enzyme: O-antigen chain terminator bifunctional methyltransferase/kinase WbdD; found in 2 microbes, among them Escherichia coli; source RHEA
Adenosine triphosphate => Hydrogen Ion; enzyme: O-antigen chain terminator bifunctional methyltransferase/kinase WbdD; found in 2 microbes, among them Escherichia coli; source RHEA

Reaction type: Methylation; Phosphorylation